RHEA:11976: anhydrotetracycline 6-monooxygenase

Enzyme classification: EC 1.14.13.38, anhydrotetracycline 6-monooxygenase
Equation: anhydrotetracycline + NADPH + O2 + H(+) = 5a,11a-dehydrotetracycline + NADP(+) + H2O
Participants:
- anhydrotetracycline [anhydrotetracycline zwitterion]: CHEBI:58032; formula C22H22N2O7, charge 0; SMILES Cc1c2c(c(O)c3c(O)cccc13)C(=O)[C@]1(O)C(=O)C(C(N)=O)=C([O-])[C@@H]([NH+](C)C)[C@@H]1C2
- NADPH [NADPH(4−)]: CHEBI:57783; formula C21H26N7O17P3, charge -4; SMILES NC(=O)C1=CN([C@@H]2O[C@H](COP(=O)([O-])OP(=O)([O-])OC[C@H]3O[C@@H](n4cnc5c(N)ncnc54)[C@H](OP(=O)([O-])[O-])[C@@H]3O)[C@@H](O)[C@H]2O)C=CC1
- O2 [dioxygen]: CHEBI:15379; formula O2, charge 0; SMILES O=O
- H(+) [hydron]: CHEBI:15378; formula H, charge 1; SMILES [H+]
- 5a,11a-dehydrotetracycline [12-dehydrotetracycline zwitterion]: CHEBI:57522; formula C22H22N2O8, charge 0; SMILES C[NH+](C)[C@@H]1C([O-])=C(C(N)=O)C(=O)[C@@]2(O)C(=O)C3=C(C[C@@H]12)[C@](C)(O)c1cccc(O)c1C3=O
- NADP(+) [NADP(3−)]: CHEBI:58349; formula C21H25N7O17P3, charge -3; SMILES NC(=O)c1ccc[n+]([C@@H]2O[C@H](COP(=O)([O-])OP(=O)([O-])OC[C@H]3O[C@@H](n4cnc5c(N)ncnc54)[C@H](OP(=O)([O-])[O-])[C@@H]3O)[C@@H](O)[C@H]2O)c1
- H2O [water]: CHEBI:15377; formula H2O, charge 0; SMILES O
Reaction SMILES (left to right): [H][C@@]12CC3=C(\C)C4=C(C(O)=CC=C4)/C(O)=C\3C(=O)[C@]1(O)C(=O)C(C(N)=O)=C([O-])[C@H]2[NH+](C)C.NC(=O)C1=CN([C@@H]2O[C@H](COP(=O)([O-])OP(=O)([O-])OC[C@H]3O[C@@H](N4C=NC5=C4N=CN=C5N)[C@H](OP(=O)([O-])[O-])[C@@H]3O)[C@@H](O)[C@H]2O)C=CC1.O=O.[H+]>>[H][C@@]12CC3=C(C(=O)C4=C(C=CC=C4O)[C@@]3(C)O)C(=O)[C@]1(O)C(=O)C(C(N)=O)=C([O-])[C@H]2[NH+](C)C.NC(=O)C1=CC=C[N+]([C@@H]2O[C@H](COP(=O)([O-])OP(=O)([O-])OC[C@H]3O[C@@H](N4C=NC5=C4N=CN=C5N)[C@H](OP(=O)([O-])[O-])[C@@H]3O)[C@@H](O)[C@H]2O)=C1.[H]O[H]
Status: approved, chemically balanced.
Gene Ontology function: GO:0047670 anhydrotetracycline monooxygenase activity
Cross-references: MetaCyc ANHYDROTETRACYCLINE-MONOOXYGENASE-RXN; KEGG R04060

Enzymes curated in Swiss-Prot (2 proteins, 2 organisms):
- Streptomyces rimosus: otcC, Anhydrotetracycline monooxygenase (Q58PK7; experimental; PMID:16148009)
- Streptomyces rimosus subsp. rimosus (strain ATCC 10970 / DSM 40260 / JCM 4667 / NRRL 2234): oxyS, 12-dehydrotetracycline 5-monooxygenase/anhydrotetracycline 6-monooxygenase (L8EUQ6; experimental; PMID:23621493)

Literature: PMID:16148009
